Organism: Homo sapiens

Regulation collected from pathway and interaction resources:
- Binding partners, no direction known: AP1M1 [HINT, HuRI, IntAct; PMID 33961781, 32296183]; AP2B1 [HINT, HPRD, InnateDB, IntAct, SPIKE; PMID 33961781, 16189514]

Intercellular roles and location: intracellular

Target: MEA1
Identifier: Q16626
Protein name: Male-enhanced antigen 1